MNXR171654: (R)-8-oxocitronellyl enol:NADP+ oxidoreductase

Reaction: (6E)-8-oxogeranial (MNXM1790) + H(+) (MNXM1) + NADPH (MNXM738702) = NADP(+) (MNXM5) + (R)-8-oxocitronellyl enol (MNXM747732)
Mass and charge balanced.
Compounds:
- (6E)-8-oxogeranial (MNXM1790; chebi:64239), C10H14O2, charge 0, SMILES C/C(C=O)=C\CC/C(C)=C/C=O
- H(+) (MNXM1; mnx:PROTON), H, charge 1, SMILES [H+]
- NADPH (MNXM738702; chebi:57783), C21H26N7O17P3, charge -4, SMILES NC(=O)C1=CN([C@@H]2O[C@H](COP(=O)([O-])OP(=O)([O-])OC[C@H]3O[C@@H](N4C=NC5=C4N=CN=C5N)[C@H](OP(=O)([O-])[O-])[C@@H]3O)[C@@H](O)[C@H]2O)C=CC1
- NADP(+) (MNXM5; chebi:58349), C21H25N7O17P3, charge -3, SMILES NC(=O)C1=CC=C[N+]([C@@H]2O[C@H](COP(=O)([O-])OP(=O)([O-])OC[C@H]3O[C@@H](N4C=NC5=C4N=CN=C5N)[C@H](OP(=O)([O-])[O-])[C@@H]3O)[C@@H](O)[C@H]2O)=C1
- (R)-8-oxocitronellyl enol (MNXM747732; chebi:144487), C10H16O2, charge 0, SMILES C/C(C=O)=C\CC[C@@H](C)/C=C/O
EC numbers: 1.3.1.123 (7-epi-iridoid synthase)

The same reaction in each source database:
- KEGG R12519 ((R)-8-oxocitronellyl enol:NADP+ oxidoreductase): (6E)-8-Oxogeranial + NADPH + H+ <=> (R)-8-Oxocitronellyl enol + NADP+
- MetaCyc RXN-20749: (R)-8-oxocitronellyl enol + NADP+ <= (6E)-8-oxogeranial + NADPH + H+
- Rhea 61432: (R)-8-oxocitronellyl enol + NADP(+) = (6E)-8-oxogeranial + NADPH + H(+)
